2-O-(beta-D-mannosyl)-bis(myo-inositol) 1,3'-phosphate (cpd38317) in ModelSEED biochemistry

formula C18H32O19P, charge -1; SMILES O=P([O-])(O[C@@H]1[C@H](O)[C@H](O)[C@@H](O)[C@H](O)[C@H]1O)O[C@@H]1[C@@H](O)[C@H](O)[C@@H](O)[C@H](O)[C@@H]1O[C@H]1O[C@H](CO)[C@@H](O)[C@H](O)[C@@H]1O; InChIKey RQXSBVMUGIVOOA-SROYCTHLSA-M

MetaCyc CPD-21543; ChEBI 142888

Formed in:
- GDP-mannose + DIP <=> GDP + H+ + 2-O-(beta-D-mannosyl)-bis(myo-inositol) 1,3'-phosphate (rxn54607)
Consumed in:
- GDP-mannose + 2-O-(beta-D-mannosyl)-bis(myo-inositol) 1,3'-phosphate <=> GDP + H+ + 2-O-(beta-D-mannosyl-(1->2)-beta-D-mannosyl)-bis(myo-inositol) 1,3'-phosphate (rxn54608)